Curated chemical-gene interactions, Comparative Toxicogenomics Database
Organism: Cavia porcellus

The compound results in increased phosphorylation of protein:
- NFKBIA, RELA (PMID 20619327)

Compound: Potassium Dichromate (MeSH D011192)
